Increase, Endoplasmic reticulum stress leads to Increase, Cell injury/death
Key event relationship 3737, AOP-Wiki
Upstream event: Increase, Endoplasmic reticulum stress
Downstream event: Increase, Cell injury/death

Part of:
- Increased 11β-Hydroxysteroid dehydrogenase type 1 activity leading to MASLD progression via insulin resistance-associated endoplasmic reticulum stress (AOP 626)
- Increased 11β-Hydroxysteroid dehydrogenase type 1 activity leading to MASLD progression via lipogenesis-associated endoplasmic reticulum stress (AOP 629)